Pyridoxine 5'-phosphate biosynthesis in Pseudomonas putida (strain ATCC 700007 / DSM 6899 / JCM 31910 / BCRC 17059 / LMG 24140 / F1)

Class: Cofactor biosynthesis

Sub-pathway: pyridoxine 5'-phosphate from D-erythrose 4-phosphate
Step 2 of 5: Erythronate-4-phosphate dehydrogenase, gene pdxB (Pput_3624), UniProt A5W6I8, EC 1.1.1.290
  4-phospho-D-erythronate + NAD(+) = (R)-3-hydroxy-2-oxo-4-phosphooxybutanoate + NADH + H(+) [RHEA:18829]
  Location: Cytoplasm
  Evidence for the pathway: by sequence model
Step 5 of 5: Pyridoxine 5'-phosphate synthase, gene pdxJ (Pput_4285), UniProt A5W8E9, EC 2.6.99.2
  3-amino-2-oxopropyl phosphate + 1-deoxy-D-xylulose 5-phosphate = pyridoxine 5'-phosphate + phosphate + 2 H2O + H(+) [RHEA:15265]
  Location: Cytoplasm
  Function: Catalyzes the complicated ring closure reaction between the two acyclic compounds 1-deoxy-D-xylulose-5-phosphate (DXP) and 3-amino-2-oxopropyl phosphate (1-amino-acetone-3-phosphate or AAP) to form pyridoxine 5'-phosphate (PNP) and inorganic phosphate.
  Evidence for the pathway: by sequence model
